4-Hydroperoxy-2-nonenal (Homo sapiens): relations recorded in Recon X
Pathway Commons derived these pairs by rule from the database's reactions. Any PMIDs belong to those reactions, and may not test the pair.

4-Hydroperoxy-2-nonenal is produced from (E)-4-oxonon-2-enal [PMID 11408659, 11686005]; 13(S)-HPODE(1-) [PMID 11408659, 11686005].
4-Hydroperoxy-2-nonenal is used to produce (E)-4-oxonon-2-enal [PMID 11408659, 11686005]; 13(S)-HPODE(1-) [PMID 11408659, 11686005].
4-Hydroperoxy-2-nonenal reacts with nonanoate [PMID 11408659, 11686005].